Organism: not recorded

Reactions catalysed
Cytidine triphosphate + O-Phosphoethanolamine => Pyrophosphate + CDP-ethanolamine

Enzyme or complex: Ethanolamine-phosphate cytidylyltransferase (Phosphoethanolamine cytidylyltransferase, isoform D, Pect, UniProt Q86PD6)